Oas3: innate immunity interactions
Curated in InnateDB. Organism: Mus musculus.

- Complex of 45 interactors (physical association; Oasl1 dna, Irf7 dna, Fgl2 dna, Ccl5 dna, Edil3 dna, Hist1h2bb dna, Il10 dna, Rsad2 dna, Ccrn4l dna, Mx1 dna, Cd72 dna, Ifih1 dna, Cmpk2 dna, Zfp583 dna, Cbr2 dna, Oas3 dna, Mx2 dna, Gpr85 dna, Ifi27l2a dna, Bank1 dna, Olfr1230 dna, Oasl2 dna, Il27 dna, Stard6 dna, Ddx60 dna, Ddhd1 dna, Nusap1 dna, Nt5c3 dna, Rtp4 dna, Mrto4 dna, Cenpw dna, Htr2a dna, Siglec1 dna, Fbxo39 dna, Rad51 dna, Usp18 dna, Cdkn2c dna, Rdh14 dna, Plk1 dna, Ddx58 dna, Gm5129 dna, Dhx58 dna). chromatin immunoprecipitation assay, macrophage, bone marrow, PMID 22982991